Urea degradation in Chromohalobacter israelensis (strain ATCC BAA-138 / DSM 3043 / CIP 106854 / NCIMB 13768 / 1H11) (Chromohalobacter salexigens)

Class: Nitrogen metabolism

Sub-pathway: CO(2) and NH(3) from urea (urease route)
Step 1 of 1: Urease subunit gamma, gene ureA (Csal_2307), UniProt Q1QV51, EC 3.5.1.5
  urea + 2 H2O + H(+) = hydrogencarbonate + 2 NH4(+) [RHEA:20557]
  Location: Cytoplasm
  Evidence for the pathway: by sequence model
Step 1 of 1: Urease subunit beta, gene ureB (Csal_2306), UniProt Q1QV52, EC 3.5.1.5
  urea + 2 H2O + H(+) = hydrogencarbonate + 2 NH4(+) [RHEA:20557]
  Location: Cytoplasm
  Evidence for the pathway: by sequence model
